Reaction: a tRNAglu [side 1] = a tRNAglu [side 2]
Mass and charge balanced. Transport between compartments.
Compounds:
- a tRNAglu (MNXM90886; metacycM:GLT-tRNAs), C28H34N11O21P3*, charge -3, SMILES [*]OP(=O)([O-])OC[C@H]1O[C@@H](N2C=CC(N)=NC2=O)[C@H](O)[C@@H]1OP(=O)([O-])OC[C@H]1O[C@@H](N2C=CC(N)=NC2=O)[C@H](O)[C@@H]1OP(=O)([O-])OC[C@H]1O[C@@H](N2C=NC3=C(N)N=CN=C32)[C@H](O)[C@@H]1O

The same reaction in each source database:
- ModelSEED: tRNA-Glu [inside] = tRNA-Glu [outside]

Names: TR_met851_c_m; TR_met851_c_p

Source identifiers: ModelSEED rxn32082, ModelSEED rxn32083
MetaNetX MNXR180098
